A human signalling or metabolic network element (an asterisk marks a variant)

## Definition
(NLRC4+PYCARD) -> CASP1 -> (IL1B,IL18)

## Steps
1) (NLRC4+PYCARD) activates CASP1.
2) CASP1 activates (IL1B,IL18).

## Genes
NLRC4; NLR family CARD domain containing 4 (GeneID 58484)
PYCARD; PYD and CARD domain containing (GeneID 29108)
CASP1; caspase 1 (GeneID 834)
IL1B; interleukin 1 beta (GeneID 3553)
IL18; interleukin 18 (GeneID 3606)

The network described above: NLRC4 inflammasome signaling pathway
KEGG network element N00867, Homo sapiens
Type: Reference

## Network maps
NLR signaling (nt06521)
Shigella (nt06182)
Yersinia (nt06183)

## Pathways
NOD-like receptor signaling pathway (hsa04621)

## References
Lage SL et al. Emerging Concepts about NAIP/NLRC4 Inflammasomes. Front Immunol 5:309 (2014) doi:10.3389/fimmu.2014.00309
